Trans-cinnamate biosynthesis in Cochliobolus lunatus (Filamentous fungus) (Curvularia lunata)

Class: Phenylpropanoid metabolism

Sub-pathway: trans-cinnamate from L-phenylalanine
Step 1 of 1: Phenylalanine ammonia-lyase, gene clz10, UniProt A0A345BJN1, EC 4.3.1.24
  L-phenylalanine = (E)-cinnamate + NH4(+) [RHEA:21384]
  Location: Cytoplasm
  Evidence for the pathway: by sequence model
